JAK STAT signaling proteins in spondyloarthropathy and possible mechanisms of action of the JAK inhibitors
JAK-STAT Signaling and Beyond in the Pathogenesis of Spondyloarthritis and Their Clinical Significance. Siba P. Raychaudhuri, et al. Curr Rheumatol Rep. 2024 Mar 16;26(6). PMC11116266, F2

JAK STAT signaling proteins in spondyloarthropathy and possible mechanisms of action of the JAK inhibitors. As illustrated in this Fig. 2 and the Table 1, various inflammatory cytokines including interferons, interleukins, interferon-like cytokines, growth factors, and colony-stimulating factors; bind to their specific receptors resulting in activation of specific JAK-STAT pathways. Specifically, IL-2, IL-9, IL-12, IL-21, and IL-23 are well known to have contributing roles in the pathogenesis of spondyloarthritis (SpA). It also demonstrates how the new generation of JAK inhibitors can block a specific JAK kinase and thus can be used for treatment of SpA

Automatic matches of the figure's words to Homo sapiens gene names (unchecked): EPO, IFNG, TPO
